Tetracyclic antidepressant
KEGG drug group DG01729

[Class]
  Neuropsychiatric agent

[Members]
  Maprotiline
  D02566  Maprotiline (USAN)
  D00818  Maprotiline hydrochloride (JP18/USP)  <JP>
  Mianserin
  D08216  Mianserin (INN)
  D01358  Mianserin hydrochloride (JAN/USAN)  <JP>
  Mirtazapine
  D00563  Mirtazapine (JAN/USP/INN)  <JP/US>
  D11056  Mirtazapine hydrate (JAN)
  Setiptiline
  D08511  Setiptiline (INN)
  D02034  Setiptiline maleate (JAN)  <JP>
  D02972  Aptazapine maleate (USAN)
  D03071  Beloxepin (USAN/INN)
  D05284  Oxaprotiline hydrochloride (USAN)
